Pathway figure: Transcriptional Control of Photosynthesis Genes: The Evolutionarily Conserved Regulatory Mechanism in Plastid Genome Function
Paper: Transcriptional Control of Photosynthesis Genes: The Evolutionarily Conserved Regulatory Mechanism in Plastid Genome Function. Sujith Puthiyaveetil, et al. Genome Biol Evol. 2010;2:888-896. PMC3012001, F IG . 4.—

Caption: The proposed chloroplast signal transduction pathway coupling the redox state of the photosynthetic electron carrier plastoquinone in the chloroplast thylakoid membrane with initiation of transcription of chloroplast DNA at the promoter regions of the genes psa (encoding reaction center proteins of photosystem I) and psb (encoding reaction center proteins of photosystem II). (A) Under light 1, a rate-limiting low light selective for photosystem I, electron flow through photosystem I (PS I) has a greater potential than that through photosystem II (PS II), and so PQ pool is maintained in its oxidized form. CSK is autophosphorylated and active as a protein kinase using both SIG-1 and PTK as substrates: SIG-1 and PTK are thus maintained in their phosphorylated forms. Phospho-SIG-1 represses transcription at the psa promoter while allowing transcription of psb genes. Phospho-PTK is inactive; therefore, it cannot suppress chloroplast transcription nonspecifically, and under this circumstance, only CSK-mediated—via phospho-SIG-1—specific repression of psa genes occurs. This differential reaction center gene transcription increases the stoichiometry of photosystem II relative to photosystem I. (B) Under light 2, a rate-limiting low light selective for photosystem II, electron flow through photosystem I (PS I) has a lower potential than that through photosystem II (PS II), and so PQ pool is maintained in its reduced form (PQH2). CSK is inactive as a protein kinase. The repression of psa genes, occurred during light 1, is now relieved by the action of a PEP phosphatase that catalyzes dephosphorylation of phospho-SIG-1. As a result, PS I transcription increases. Under this light condition, PTK is active as a protein kinase acting on subunits of PEP. However, the action of PEP phosphatase overrides PTK activity by dephosphorylating both SIG-1 as well as PEP subunits so that nonspecific repression of reaction center genes is counteracted. The increase in photosystem I transcription in light 2, therefore, leads to an increase in photosystem I units relative to photosystem II.
